Metabolic rewiring caused by transcription-stalling DNA damage and its contribution to tumor chemoresistance
A perspective on DNA damage-induced potentiation of the pentose phosphate shunt and reductive stress in chemoresistance. Chiara Milanese, et al. Mol Cell Oncol. 2020;7(3):1733383. PMC7199736, F1

Metabolic rewiring caused by transcription-stalling DNA damage and its contribution to tumor chemoresistance. (A) Cascade of events leading to reductive stress upon accumulation of transcription-blocking DNA damage that causes stalling of the multi-protein complex RNA polymerase II (RNA pol II), reduced transcription output, and thus decreased macromolecular synthesis. These alterations culminate in augmented concentrations of ATP that inhibit the glycolytic enzyme ATP-dependent 6-phosphofructokinase (PFK, best known as phosphofructokinase) via allosteric mechanisms. Glucose is therefore diverted through the pentose phosphate pathway (PPP), with consequent increased production of NADPH that increases the reductive capacity of the cell. In the absence of commensurate pro-oxidant factors, the latter culminates in reductive stress (RNA pol II structure PDB code: 1i6h). (B) DNA-damage induces potentiation of the PPP and reductive stress, which may contribute to carcinogenesis and chemoresistance. (i) DNA damage could lead to the development of cancer cells via lesions that also induce transcription stalling. In cases where the DNA damage burden is not yet sufficient to miss checkpoints, and therefore if replication is not yet rampant, transcription stalling may lead to transient increased ATP concentration, glucose rerouting through the PPP, and reductive stress, which could provide these clones with increased fitness. Comparable phenomena may occur during chemotherapy; (ii) resistant clones, which may exhibit lower replication rates, use transient ATP surplus to reroute glucose through the PPP, to increase cellular reductive capacity, and to improve to clonal fitness. These metabolic rearrangements may ultimately favor chemoresistance.
